CGB5 (chorionic gonadotropin, beta polypeptide 5)
Signalling relations curated in SPIKE. Organism: Homo sapiens.

- Interacts with: CGA (IP) [PMID 16189514]